Pathway figure: Aberrant DNA Methylation Mediates the Transgenerational Risk of Metabolic and Chronic Disease Due to Maternal Obesity and Overnutrition
Paper: Aberrant DNA Methylation Mediates the Transgenerational Risk of Metabolic and Chronic Disease Due to Maternal Obesity and Overnutrition. Yan Li, et al. Genes (Basel). 2021 Nov;12(11):1653. PMC8624316, F1
Automatic matches of the figure's words to Homo sapiens gene names (unchecked): DNMT3A, DNMT3B, TDG

Caption: The dynamic and reversible processes of DNA methylation. The whole epigenetic progression of 5mC contains three aspects: de novo methylation, methylation maintenance, and demethylation. DNMT3A and DNMT3B were reported to be involved in de novo methylation, while DNMT1 was found to participate in the maintenance of DNA methylation. Besides, the process of demethylation can be divided into two parts: passive demethylation and active demethylation. Passive DNA demethylation is attributed to the absence of DNMTs, while active demethylation is due to the involvement of TET or TDG enzymes and BER repair pathway. Abbreviation: DNA methyltransferase: DNMT; Ten eleven translocation: TET; Thymine DNA glycosylase: TDG; Base excision repair: BER; Fifth position of cytosine: 5mC; 5-hydroxymethylcytosine: 5hmC; 5-formylcytosine: 5fC; 5-carboxylcytosine: 5caC.
